RHEA:59388: a fatty acid ester + H2O = an aliphatic alcohol + a fatty acid + H(+)

Left side:
- a fatty acid ester [fatty acid ester]: CHEBI:35748; formula CO2R2, charge 0; SMILES *OC(*)=O
- H2O [water]: CHEBI:15377; formula H2O, charge 0; SMILES O
Right side:
- an aliphatic alcohol [aliphatic alcohol]: CHEBI:2571; formula HOR, charge 0; SMILES *O
- a fatty acid [fatty acid anion]: CHEBI:28868; formula CO2R, charge -1; SMILES *C(=O)[O-]
- H(+) [hydron]: CHEBI:15378; formula H, charge 1; SMILES [H+]
Reaction SMILES (left to right): *OC(*)=O.[H]O[H]>>*O.*C(=O)[O-].[H+]
Status: approved, chemically balanced.
Gene Ontology function: GO:0106435 carboxylesterase activity
Specific form of: a carboxylic ester + H2O = an alcohol + a carboxylate + H(+) (RHEA:21164)
General form of 8 reaction(s):
- a long-chain alcohol wax ester + H2O = a long chain fatty alcohol + a long-chain fatty acid + H(+) (RHEA:13577)
- a butanoate ester + H2O = an aliphatic alcohol + butanoate + H(+) (RHEA:47348)
- a hexanoate ester + H2O = an aliphatic alcohol + hexanoate + H(+) (RHEA:47352)
- an octanoate ester + H2O = an aliphatic alcohol + octanoate + H(+) (RHEA:47356)
- decanoate ester + H2O = an aliphatic alcohol + decanoate + H(+) (RHEA:47360)
- a dodecanoate ester + H2O = an aliphatic alcohol + dodecanoate + H(+) (RHEA:47364)
- a tetradecanoate ester + H2O = an aliphatic alcohol + tetradecanoate + H(+) (RHEA:47388)
- hexadecanoate ester + H2O = an aliphatic alcohol + hexadecanoate + H(+) (RHEA:47392)

Enzymes curated in Swiss-Prot (12 proteins, 3 organisms):
- Mycobacterium tuberculosis (strain ATCC 25618 / H37Rv): TB22.2, Esterase Rv3036c (I6YF08; experimental; PMID:25224799); lipJ, Bifunctional lipase/adenylate cyclase LipJ (O07732; experimental; PMID:33960821); Rv0518, GDSL lipase Rv0518 (O33363; experimental; PMID:31125644); lipU, Esterase LipU (O53424; experimental; PMID:26398213, PMID:28164792, PMID:28327423); lipI, Esterase LipI (P71668; experimental; PMID:27154903); lipL, Esterase/beta-lactamase LipL (P71778; experimental; PMID:26398213, PMID:26672466); lipC, Esterase LipC (P96402; experimental; PMID:22038913); Rv1288, Esterase Rv1288 (P9WM39; experimental; PMID:30560095); cut7, Carboxylesterase Culp1 (P9WP43; physiological direction left-to-right; experimental; PMID:16716602, PMID:19225166, PMID:20103719, PMID:23843969)
- Mycobacterium bovis (strain ATCC BAA-935 / AF2122/97): BQ2027_MB2006C, Carboxylesterase Culp1 (P63880; physiological direction left-to-right; by similarity)
- Mycobacterium tuberculosis (strain CDC 1551 / Oshkosh): MT1326, Esterase MT1326 (P9WM38; by similarity); MT2037, Carboxylesterase Culp1 (P9WP42; physiological direction left-to-right; by similarity)

Literature: PMID:27036938
